Reaction catalysed:
- a 1,2-diacyl-3-O-(alpha-D-glucopyranosyl)-sn-glycerol + UDP-alpha-D-glucose = a 1,2-diacyl-3-O-[alpha-D-glucosyl-(1-> 2)-alpha-D-glucosyl]-sn-glycerol + UDP + H(+)
Rhea reactions: a 1,2-diacyl-3-O-(alpha-D-glucopyranosyl)-sn-glycerol + UDP-alpha-D-glucose = a 1,2-diacyl-3-O-[alpha-D-glucosyl-(1-> 2)-alpha-D-glucosyl]-sn-glycerol + UDP + H(+) (RHEA:19165)
Cofactors recorded on its proteins: Mg(2+) (1)
Pathways recorded on its proteins:
- Glycolipid metabolism; diglucosyl-diacylglycerol biosynthesis (1)

Swiss-Prot proteins (1 in 1 organisms):
- Acholeplasma laidlawii: dgs (Q8KQL6)

This is EC 2.4.1.208, diglucosyl diacylglycerol synthase (1,2-linking).
Other names: DGlcDAG synthase; MGlcDAG (1->2) glucosyltransferase; monoglucosyl diacylglycerol (1->2) glucosyltransferase
Class: Transferases (EC 2.-.-.-) > Glycosyltransferases (EC 2.4.-.-) > Hexosyltransferases (EC 2.4.1.-)
